Gluconolactone (USP)
KEGG drug D04332
Also called: D-Gluconolactone

Properties:
* Formula: C6H10O6
* Exact mass: 178.0477
* Mol weight: 178.14

Efficacy:
* Chelating agent

Comment:
* Component of Renacidin (TN)
* Same as: C00198

Cross-references:
* CAS: 90-80-2
* PubChem: 47206253
* ChEBI: 16217
* PDB-CCD: LGC[PDBj]
* LigandBox: D04332
* NIKKAJI: J1.174F
